Zfp608: innate immunity interactions
Curated in InnateDB. Organism: Mus musculus.

- Zfp608 interacts with Tal1 (physical association; Zfp608 dna). chromatin immunoprecipitation assay, hematopoietic progenitor cell, hematopoietic cell line, PMID 19346495